Curated chemical-gene interactions, Comparative Toxicogenomics Database
Organism: Bos taurus

Interactions in context:
- the compound inhibits the reaction [MPO protein results in increased chemical synthesis of Hypochlorous Acid] (PMID 34085520)
- the compound inhibits the reaction [MPO protein results in increased degradation of Hydrogen Peroxide] (PMID 34085520)

Effects on cell and tissue processes:
- the compound inhibits the reaction [[MPO protein results in increased chemical synthesis of Hypochlorous Acid] which results in increased protein oxidation], in Aorta, Endothelial Cells, Cells, Cultured (PMID 34085520)
- the compound inhibits the reaction [MPO protein results in increased reactive nitrogen species metabolic process], in Aorta, Endothelial Cells, Cells, Cultured (PMID 34085520)
- the compound inhibits the reaction [[MPO protein results in increased reactive nitrogen species metabolic process] which results in increased abundance of 3-nitrotyrosine], in Aorta, Endothelial Cells, Cells, Cultured (PMID 34085520)

Compound: TEMPOL-H (MeSH C505333)
